Reaction: ATP + D-Alanine + G13178 <=> AMP + Diphosphate + G13179
KEGG reaction R12875

Equation
ATP + D-Alanine + G13178 <=> AMP + Diphosphate + G13179

Compounds
* ATP (C00002, C10H16N5O13P3)
* Diphosphate (C00013, H4P2O7)
* AMP (C00020, C10H14N5O7P)
* D-Alanine (C00133, C3H7NO2)

Pathways
* Teichoic acid biosynthesis (map00552)

Enzymes
* D-alanine---poly(phosphoribitol) ligase (EC 6.1.1.13)

Orthologs
* D-alanine--poly(phosphoribitol) ligase subunit 1 (dltA, K03367)
* membrane protein involved in D-alanine export (dltB, K03739)
* D-alanine transfer protein (dltD, K03740)
* D-alanine--poly(phosphoribitol) ligase subunit 2 (dltC, K14188)
